Level of organisation: Cellular
Cell type: eukaryotic cell
Component: process signaling (GO:0023052), object hypoxia-inducible factor 1 (Caenorhabditis elegans) (PR:G5EGD2), action increased
Upstream events: Increase, Oxidative Stress / Activation, PMK-1 P38 MAPK
Downstream events: Apoptosis

Name: Activation, HIF-1
Key event 1280, AOP-Wiki

Part of:
- NADPH oxidase and P38 MAPK activation leading to reproductive failure in Caenorhabditis elegans (AOP 207, as key event)